Organism: Homo sapiens
Source: CollecTRI
Content: signed transcription factor to target gene interactions collected from curated and text-mined resources

Activated targets (1):
- MAP2 (microtubule associated protein 2): GEREDB; PMID 20103640

Repressed targets (8):
- ID4 (inhibitor of DNA binding 4): NTNU curated; PMID 22234186
- ROBO1 (roundabout guidance receptor 1): Pavlidis2021 (sign from the factor's usual mode); PMID 30392794
- ID3 (inhibitor of DNA binding 3): NTNU curated; PMID 22234186
- ID2 (inhibitor of DNA binding 2): NTNU curated; PMID 22234186
- RELN (reelin): Pavlidis2021 (sign from the factor's usual mode); PMID 30392794
- NEUROG2 (neurogenin 2): Pavlidis2021; PMID 23395638
- ID1 (inhibitor of DNA binding 1): ExTRI, NTNU curated; PMID 22234186
- SLIT3 (slit guidance ligand 3): Pavlidis2021 (sign from the factor's usual mode); PMID 30392794

Transcription factor: ZBTB18 (zinc finger and BTB domain containing 18)
